Causal activity model. Organism: Xenopus laevis.

1. activity of fbl.L [morpholino experiment, ribosome profiling: PMID 35041640]
   is causally upstream of or within step 2 (positive regulation of ribosome biogenesis) [morpholino experiment, ribosome profiling: PMID 35041640]

2. positive regulation of ribosome biogenesis
   occurs in: ribosome [PMID 35041640]
   part of: cranial skeletal system development [PMID 35041640]

Gene products: fbl.L

Model: enabled by fbl.L Xenopus